HMX1 (Homo sapiens): relations recorded in Comparative Toxicogenomics Database

HMX1 is affected by Aflatoxin B2 alpha [PMID 30157460]; Selenium [PMID 19244175]; aflatoxin B1 [PMID 30157460]; aldehyde [PMID 25014914]; benzo[a]pyrene [PMID 30157460]; benzo[e]pyrene [PMID 30157460]; butanal [PMID 26079696]; formaldehyde [PMID 27905399]; irinotecan [PMID 20185912]; methapyrilene [PMID 30157460]; methylmercury chloride [PMID 34089799]; nickel atom [PMID 14575637]; pentanal [PMID 26079696]; propanal [PMID 26079696]; tebuconazole [PMID 30458266]; thapsigargin [PMID 22378314]; trichostatin A [PMID 14575637]; tunicamycin [PMID 22378314]; valproic acid [PMID 29154799].